# BCL9
Organism: Homo sapiens

Complexes listed under this subunit:
1. BCL9 x2, PYGO1 x2 [PDB; PDB:2vpd, PDB:2vp7, PDB:2vpb, PDB:2vpe]